n-hexane
Mus musculus, Comparative Toxicogenomics Database, MeSH C026385

N-hexane results in increased expression of protein:
- Il6 (PMID 23353815)

N-hexane results in increased expression of mRNA:
- Slc39a14 (PMID 23353815)

N-hexane results in decreased expression of mRNA:
- Slc40a1 (PMID 23353815)

Interactions in context:
- CYP2E1 protein results in increased metabolism of n-hexane (PMID 11201664)
